Organism: Homo sapiens

Complexes listed under this subunit:
1. [this subunit] x2 [PDB; PDB:3feo]

Subunit: MBTD1